# References for The Calcium Homeostasis Modulator Ca2+ Channel (CALHM-C) Family (TC 1.A.84)

Aqdam, M.J., K. Kamali, M. Rahgozar, M. Ohadi, M. Manoochehri, A. Tahami, L. Bostanshirin, and H.R. Khorshid. (2010). Association of CALHM1 Gene Polymorphism with Late Onset Alzheimer's Disease in Iranian Population. Avicenna J Med Biotechnol 2: 153-157.
Boada, M., C. Antúnez, J. López-Arrieta, J.J. Galán, F.J. Morón, I. Hernández, J. Marín, P. Martínez-Lage, M. Alegret, J.M. Carrasco, C. Moreno, L.M. Real, A. González-Pérez, L. Tárraga, and A. Ruiz. (2010). CALHM1 P86L polymorphism is associated with late-onset Alzheimer's disease in a recessive model. J Alzheimers Dis 20: 247-251.
Calero, O., M.J. Bullido, J. Clarimón, R. Hortigüela, A. Frank-García, P. Martínez-Martín, A. Lleó, M.J. Rey, I. Sastre, A. Rábano, J. de Pedro-Cuesta, I. Ferrer, and M. Calero. (2012). Genetic variability of the gene cluster CALHM 1-3 in sporadic Creutzfeldt-Jakob disease. Prion 6: 407-412.
Choi, W., N. Clemente, W. Sun, J. Du, and W. Lü. (2019). The structures and gating mechanism of human calcium homeostasis modulator 2. Nature 576: 163-167.
Cui, P.J., L. Zheng, L. Cao, Y. Wang, Y.L. Deng, G. Wang, W. Xu, H.D. Tang, J.F. Ma, T. Zhang, J.Q. Ding, Q. Cheng, and S.D. Chen. (2010). CALHM1 P86L polymorphism is a risk factor for Alzheimer's disease in the Chinese population. J Alzheimers Dis 19: 31-35.
Dreses-Werringloer U., Vingtdeux V., Zhao H., Chandakkar P., Davies P. and Marambaud P. (2013). CALHM1 controls the Ca(2)(+)-dependent MEK, ERK, RSK and MSK signaling cascade in neurons. J Cell Sci. 126(Pt 5):1199-206.
Dreses-Werringloer, U., J.C. Lambert, V. Vingtdeux, H. Zhao, H. Vais, A. Siebert, A. Jain, J. Koppel, A. Rovelet-Lecrux, D. Hannequin, F. Pasquier, D. Galimberti, E. Scarpini, D. Mann, C. Lendon, D. Campion, P. Amouyel, P. Davies, J.K. Foskett, F. Campagne, and P. Marambaud. (2008). A polymorphism in CALHM1 influences Ca2+ homeostasis, Abeta levels, and Alzheimer's disease risk. Cell 133: 1149-1161.
Gallego-Sandín, S., M.T. Alonso, and J. García-Sancho. (2011). Calcium homoeostasis modulator 1 (CALHM1) reduces the calcium content of the endoplasmic reticulum (ER) and triggers ER stress. Biochem. J. 437: 469-475.
Koppel, J., F. Campagne, V. Vingtdeux, U. Dreses-Werringloer, M. Ewers, D. Rujescu, H. Hampel, M.L. Gordon, E. Christen, J. Chapuis, B.S. Greenwald, P. Davies, and P. Marambaud. (2011). CALHM1 P86L polymorphism modulates CSF Aβ levels in cognitively healthy individuals at risk for Alzheimer's disease. Mol Med 17: 974-979.
Lv, R.J., J.S. He, Y.H. Fu, X.Q. Shao, L.W. Wu, Q. Lu, L.R. Jin, and H. Liu. (2011). A polymorphism in CALHM1 is associated with temporal lobe epilepsy. Epilepsy Behav 20: 681-685.
Ma, Z., A.P. Siebert, K.H. Cheung, R.J. Lee, B. Johnson, A.S. Cohen, V. Vingtdeux, P. Marambaud, and J.K. Foskett. (2012). Calcium homeostasis modulator 1 (CALHM1) is the pore-forming subunit of an ion channel that mediates extracellular Ca2+ regulation of neuronal excitability. Proc. Natl. Acad. Sci. USA 109: E1963-1971.
Ma, Z., J.E. Tanis, A. Taruno, and J.K. Foskett. (2015). Calcium homeostasis modulator (CALHM) ion channels. Pflugers Arch. [Epub: Ahead of Print]
Malik, U., A. Javed, A. Ali, and K. Asghar. (2016). Structural and functional annotation of human FAM26F: A multifaceted protein having a critical role in the immune system. Gene. [Epub: Ahead of Print]
Romanov, R.A., R.S. Lasher, B. High, L.E. Savidge, A. Lawson, O.A. Rogachevskaja, H. Zhao, V.V. Rogachevsky, M.F. Bystrova, G.D. Churbanov, I. Adameyko, T. Harkany, R. Yang, G.J. Kidd, P. Marambaud, J.C. Kinnamon, S.S. Kolesnikov, and T.E. Finger. (2018). Chemical synapses without synaptic vesicles: Purinergic neurotransmission through a CALHM1 channel-mitochondrial signaling complex. Sci Signal 11:.
Shibata, N., B. Kuerban, M. Komatsu, T. Ohnuma, H. Baba, and H. Arai. (2010). Genetic association between CALHM1, 2, and 3 polymorphisms and Alzheimer's disease in a Japanese population. J Alzheimers Dis 20: 417-421.
Siebert, A.P., Z. Ma, J.D. Grevet, A. Demuro, I. Parker, and J.K. Foskett. (2013). Structural and Functional Similarities of Calcium Homeostasis Modulator 1 (CALHM1) Ion Channel with Connexins, Pannexins, and Innexins. J. Biol. Chem. 288: 6140-6153.
Syrjanen, J.L., K. Michalski, T.H. Chou, T. Grant, S. Rao, N. Simorowski, S.J. Tucker, N. Grigorieff, and H. Furukawa. (2020). Structure and assembly of calcium homeostasis modulator proteins. Nat Struct Mol Biol 27: 150-159.
Taruno A., Vingtdeux V., Ohmoto M., Ma Z., Dvoryanchikov G., Li A., Adrien L., Zhao H., Leung S., Abernethy M., Koppel J., Davies P., Civan MM., Chaudhari N., Matsumoto I., Hellekant G., Tordoff MG., Marambaud P. and Foskett JK. (2013). CALHM1 ion channel mediates purinergic neurotransmission of sweet, bitter and umami tastes. Nature. 495(7440):223-6.
Taruno, A., H. Sun, K. Nakajo, T. Murakami, Y. Ohsaki, M.A. Kido, F. Ono, and Y. Marunaka. (2017). Post-translational palmitoylation controls the voltage gating and lipid raft association of the CALHM1 channel. J. Physiol. [Epub: Ahead of Print]
Workman, A.D., R.M. Carey, B. Chen, C.J. Saunders, P. Marambaud, C.H. Mitchell, M.G. Tordoff, R.J. Lee, and N.A. Cohen. (2017). CALHM1-Mediated ATP Release and Ciliary Beat Frequency Modulation in Nasal Epithelial Cells. Sci Rep 7: 6687.
Wu, J., S. Peng, R. Wu, Y. Hao, G. Ji, and Z. Yuan. (2012). Generation of Calhm1 knockout mouse and characterization of calhm1 gene expression. Protein Cell 3: 470-480.